MNXR180737: 1-octadec-9-enoyl-sn-glycerol 3-phosphateO-acyltransferase ((9Z)-C16:1) (ACP substrate)

Reaction: 1-octadec-9-enoyl-sn-glycerol 3-phosphate + Hexadecenoyl-ACP = 1-(9Z)-octadecenoyl,2-(9Z)-hexadecenoyl-sn-glycerol 3-phosphate + ACP
Not balanced or not checked.
Compounds:
- 1-octadec-9-enoyl-sn-glycerol 3-phosphate (MNXM145555; biggM:1odec9eg3p)
- Hexadecenoyl-ACP (MNXM162372; seedM:cpd15239)
- 1-(9Z)-octadecenoyl,2-(9Z)-hexadecenoyl-sn-glycerol 3-phosphate (MNXM147356; biggM:pa1819Z1619Z)
- ACP (MNXM740696; seedM:cpd11493)

The same reaction in each source database:
- ModelSEED rxn34853 (1-octadec-9-enoyl-sn-glycerol 3-phosphateO-acyltransferase ((9Z)-C16:1) (ACP substrate); R_AGPAT1819Z1619Zh): Hexadecenoyl-ACP + 1-octadec-9-enoyl-sn-glycerol 3-phosphate = ACP + 1-(9Z)-octadecenoyl,2-(9Z)-hexadecenoyl-sn-glycerol 3-phosphate
